Prorepair mechanisms through which nanomaterials protect the liver and inhibit cancer during postoperative adjuvant therapy
Nanomaterials: An innovative integrative paradigm for hepatocellular carcinoma adjuvant treatment. Qingqing Yang, et al. Asian J Pharm Sci. 2026 Jun;21(3). PMC13259609, F2

Prorepair mechanisms through which nanomaterials protect the liver and inhibit cancer during postoperative adjuvant therapy. Cell differentiation: Nanomaterials promote the differentiation of other cells into hepatocytes through tissue engineering, carry pro-differentiation factors, and regulate the Wnt signaling pathway; metabolic reprogramming: nanomaterials help regulate intermediate products in metabolic pathways and maintain the balance between glycolysis and oxidative phosphorylation. Angiogenesis: Nanomaterials regulate angiogenesis indirectly and directly by limiting the scope of action of VEGF and through their own material properties; OS: nanomaterials help maintain the balance between antioxidant enzyme systems and ROS production systems through enzyme-like catalytic effects, ensuring the stability of the intracellular redox state (created with Biorender.com)

Possible Homo sapiens genes, matched automatically to the figure's text: HGF, BAD, NPS, ARG1
